MNXR197187: 9,10-epoxystearate hydrolase

Reaction: 9R,10R-dihydroxyoctadecanoate (MNXM1364096) = (9S,10R)-epoxy-octadecanoate (MNXM1369149) + H2O (WATER)
Mass and charge balanced.
Compounds:
- 9R,10R-dihydroxyoctadecanoate (MNXM1364096; chebi:142837), C18H35O4, charge -1, SMILES CCCCCCCC[C@@H](O)[C@H](O)CCCCCCCC(=O)[O-]
- (9S,10R)-epoxy-octadecanoate (MNXM1369149; chebi:137461), C18H33O3, charge -1, SMILES CCCCCCCC[C@H]1O[C@H]1CCCCCCCC(=O)[O-]
- H2O (WATER; mnx:WATER), H2O, charge 0, SMILES [H]O[H]
EC numbers: 3.3.2.-

The same reaction in each source database:
- Rhea 58828: (9S,10R)-epoxy-octadecanoate + H2O = 9R,10R-dihydroxyoctadecanoate
- ModelSEED rxn16306 (9,10-epoxystearate hydrolase; R09465): H2O + cis-9,10-Epoxystearic acid = 9,10-Dihydroxystearic acid
- ModelSEED rxn25852 (RXN-9806.v; 9,10-epoxystearate hydrolase): H2O + cis-9,10-Epoxystearic acid = 9,10-Dihydroxystearic acid
